Curated chemical-gene interactions, Comparative Toxicogenomics Database
Organism: Rattus norvegicus

The compound analog results in increased expression of mRNA:
- Bdnf, Gdnf, Ngf (PMID 22982731)

Interactions in context:
- Dactinomycin inhibits the reaction [the compound analog results in increased expression of BDNF mRNA] (PMID 22982731)
- Dactinomycin inhibits the reaction [the compound analog results in increased expression of GDNF mRNA] (PMID 22982731)
- NFE2L2 protein affects the reaction [the compound analog results in increased expression of GDNF mRNA] (PMID 22982731)
- Dactinomycin inhibits the reaction [the compound analog results in increased expression of NGF mRNA] (PMID 22982731)

Compound: 9-deoxy-9,10-didehydro-12,13-didehydro-13,14-dihydroprostaglandin D2 (MeSH C040810)
